CRABP1
Organism: Homo sapiens

Complexes listed under this subunit:
- CRABP1 x2 [PDB; PDB:7a9z, PDB:7a9y]